MNXR158317: HMR 0329

Reaction: H(+) (MNXM1) [side 1] + ADP (MNXM40333) [side 1] + tricosanoate (MNXM87883) [side 2] + phosphate (MNXM9) [side 1] = ATP (MNXM3) [side 1] + tricosanoate (MNXM87883) [side 1] + H2O (WATER) [side 1]
Mass and charge balanced. Transport between compartments.

The same reaction in each source database:
- BiGG HMR_0329 (HMR 0329): ADP C10H12N5O10P2 [cytosol] + H+ [cytosol] + Phosphate [cytosol] + Tricosanoic Acid [extracellular] = ATP C10H12N5O13P3 [cytosol] + H2O H2O [cytosol] + Tricosanoic Acid [cytosol]
- VMH HMR_0329: Water [cytosol] + ATP [cytosol] + Tricosanoic acid [cytosol] => h [cytosol] + ADP [cytosol] + hydrogenphosphate [cytosol] + Tricosanoic acid [extracellular]
